ClinOleic
Rattus norvegicus, Comparative Toxicogenomics Database, MeSH C568346

Effects on cell and tissue processes:
- ClinOleic inhibits the reaction [Bupivacaine affects regulation of heart rate], in Heart (PMID 28565972)
- [Insulin co-treated with Glucose co-treated with ClinOleic] inhibits the reaction [Bupivacaine affects regulation of heart rate], in Heart (PMID 28565972)
- ClinOleic inhibits the reaction [Bupivacaine affects regulation of systemic arterial blood pressure], in Heart (PMID 28565972)
- [Insulin co-treated with Glucose co-treated with ClinOleic] inhibits the reaction [Bupivacaine affects regulation of systemic arterial blood pressure], in Heart (PMID 28565972)
